Cytokinin (CK) pathway from biosynthesis to response in Arabidopsis
The Importance of Cytokinins during Reproductive Development in Arabidopsis and Beyond. Giada Callizaya Terceros, et al. Int J Mol Sci. 2020 Nov;21(21):8161. PMC7662338, F1

An overview of the cytokinin (CK) pathway from biosynthesis to response in Arabidopsis. CKs are synthesised by isopentenyltransferases (IPTs) and CYP735A1/2 enzymes and converted into active forms by LONELY GUY (LOG) enzymes, whereas cytokinin degradation occurs mainly through CKXs. CKs are perceived by the AHK2, AHK3 and AHK4/CRE1 receptors, which initiate a phosphorylation signalling cascade involving AHPs, which phosphorylate and activate type-B ARRs. Active ARRs then induce cytokinin-responsive genes, such as those encoding the type-A repressor ARRs. AHPs can also be phosphorylated by CKI, a histidine kinase that activates the cytokinin response in the absence of CKs. Stars represent phosphorylation sites. (ER) endoplasmic reticulum; (PM) plasma membrane; (NM) nuclear membrane.
